MKRN2OS (Homo sapiens): relations recorded in Comparative Toxicogenomics Database
Gene-to-gene relations here were derived automatically, often by joining two papers through a shared chemical. They need not mean that one gene acts on the other.

MKRN2OS has its expression controlled by TGFB1 [PMID 30165855].
MKRN2OS is affected by 17beta-estradiol [PMID 30165855, 31614463]; Licochalcone B [PMID 33647349].